Curated chemical-gene interactions, Comparative Toxicogenomics Database
Organism: Oryctolagus cuniculus

Effects on cell and tissue processes:
- the compound results in increased apoptotic process, in Myocytes, Smooth Muscle, Cell Line (PMID 10698959)
- the compound affects cell cycle, in Myocytes, Smooth Muscle, Cell Line (PMID 10698959)
- the compound results in decreased cell population proliferation, in Myocytes, Smooth Muscle, Cell Line (PMID 10698959)
- [Mustard Gas results in increased protein alkylation] which results in increased alkylation of the compound, in Cell-Free System (PMID 34396457)
- [[Mustard Gas results in increased protein alkylation] which results in increased alkylation of the compound] which results in decreased activity of CKM protein, in Cell-Free System (PMID 34396457)

Compound: Methionine (MeSH D008715)
